Pathway figure: Biliverdin reductase signaling reduces hepatic fat accumulation
Paper: Biliverdin reductase and bilirubin in hepatic disease. Lauren Weaver, et al. Am J Physiol Gastrointest Liver Physiol. 2018 Jun 1;314(6):G668-G676. PMC6032063, F2
Text mining of the figure suggests these Homo sapiens genes: AKT2, RXRA, AKT1, RXRG, GSK3B, AKT3, RXRB, PPARA

Caption: Biliverdin reductase signaling reduces hepatic fat accumulation. Biliverdin reductase A (BVRA) generation of unconjugated bilirubin from biliverdin activates peroxisome proliferator-activated receptor-α (PPARα; ), which is a transcription factor that interacts with the retinoid X receptor (RXR) to increase genes in the β-oxidation pathway that burn fatty acids in the mitochondria. BVRA activates Akt, which inhibits glycogen synthase kinase-3β (GSK3β) through increased phosphorylation at serine 9 (S9) to prevent hepatic steatosis (). BVRA can also directly interact with GSK3β to regulate activity (). Inhibition of GSK3β results in increased activity of PPARα via decreased phosphorylation (P) at serine 73 (). Z, zinc finger DNA binding domains. The signaling functions of BVRA and bilirubin have been reviewed further by Hamoud et al. (), O’Brien et al. (), and Rochette et al. ().
